Organism: Bacteroides fragilis (strain ATCC 25285 / DSM 2151 / CCUG 4856 / JCM 11019 / LMG 10263 / NCTC 9343 / Onslow / VPI 2553 / EN-2)

Member: Phosphatidylglycerol--prolipoprotein diacylglyceryl transferase, gene lgt (BF4367), UniProt Q5L7B9, EC 2.5.1.145
  L-cysteinyl-[prolipoprotein] + a 1,2-diacyl-sn-glycero-3-phospho-(1'-sn-glycerol) = an S-1,2-diacyl-sn-glyceryl-L-cysteinyl-[prolipoprotein] + sn-glycerol 1-phosphate + H(+) [RHEA:56712]
  Location: Cell inner membrane; Multi-pass membrane protein
  Evidence for the pathway: by sequence model

Pathway: lipoprotein biosynthesis (diacylglyceryl transfer) (protein modification) in Bacteroides fragilis (strain ATCC 25285 / DSM 2151 / CCUG 4856 / JCM 11019 / LMG 10263 / NCTC 9343 / Onslow / VPI 2553 / EN-2).
